EC 1.1.1.388: glucose-6-phosphate dehydrogenase (NAD(+))

Other names: Glc6PDH
Class: Oxidoreductases (EC 1.-.-.-) > Acting on the CH-OH group of donors (EC 1.1.-.-) > With NAD(+) or NADP(+) as acceptor (EC 1.1.1.-)
Reaction catalysed:
- D-glucose 6-phosphate + NAD(+) = 6-phospho-D-glucono-1,5-lactone + NADH + H(+)
Rhea reactions: D-glucose 6-phosphate + NAD(+) = 6-phospho-D-glucono-1,5-lactone + NADH + H(+) (RHEA:38215)
Comments:
- The enzyme catalyzes a step of the pentose phosphate pathway.
- The enzyme from the archaeon Haloferax volcanii is specific for NAD(+). cf. EC 1.1.1.363 and EC 1.1.1.49.
Pathways recorded on its proteins:
- Carbohydrate degradation; pentose phosphate pathway (1)

Swiss-Prot proteins (1 in 1 organisms):
- Haloferax volcanii (strain ATCC 29605 / DSM 3757 / JCM 8879 / NBRC 14742 / NCIMB 2012 / VKM B-1768 / DS2) (Halobacterium volcanii): azf (D4GS48)
